Curated chemical-gene interactions, Comparative Toxicogenomics Database
Organism: Xenopus laevis

Interactions in context:
- the compound binds to and results in increased activity of AR.L protein (PMID 33049310)
- the compound binds to and results in increased activity of ESR1.L protein (PMID 33049310)
- the compound binds to and results in increased activity of ESR2.L protein (PMID 33049310)

Compound: chlorpyrifos-methyl (MeSH C007031)
